EC 1.1.99.24: hydroxyacid-oxoacid transhydrogenase (BRENDA)
Reaction: (S)-3-hydroxybutanoate + 2-oxoglutarate = acetoacetate + (R)-2-hydroxyglutarate
Class: Oxidoreductases > Acting on the CH-OH group of donors > With unknown physiological acceptors
Synonyms: ADHFE1, alcohol dehydrogenase iron containing 1, HOT, hydroxyacid-oxoacid transhydrogenase, iron-dependent alcohol dehydrogenase ADHFe1, transhydrogenase, hydroxy acid-oxo acid

Protein in Rattus norvegicus: studied in [Kaufman 1991, Kardon 2006]; Sprague-Dawley strain [Kaufman 1988]
Natural substrates and products in Rattus norvegicus: 4-hydroxybutyrate + 2-oxoglutarate -> D-2-hydroxyglutarate + succinate semialdehyde [Kardon 2006]; 4-hydroxybutyrate + 2-oxoglutarate <=> succinic semialdehyde + D-2-hydroxyglutarate [Kardon 2006]
Substrates and products in Rattus norvegicus: 4-hydroxybutyrate + 2-oxoglutarate <=> succinic semialdehyde + 2-hydroxyglutarate [Kaufman 1991]; D-2-hydroxyglutarate + succinic semialdehyde -> 2-oxoglutarate + 4-hydroxybutyrate [Kaufman 1991, Kaufman 1988]; L-3-hydroxybutyrate + 2-oxoglutarate -> acetoacetate + 2-oxoglutarate [Kaufman 1991]; L-3-hydroxybutyrate + succinic semialdehyde -> acetoacetate + 4-hydroxybutyrate [Kaufman 1991]; 4-hydroxybutyrate + 2-oxoglutarate <=> succinic semialdehyde + 2-hydroxyglutarate (hydrogen attached to hydroxyl-bearing C of 4-hydroxybutyrate is transferred to ketone-bearing C of 2-oxoglutarate, oxoacid not NAD+ or NADP+ acts as hydrogen acceptor) [Kaufman 1988]; L-3-hydroxybutyrate + 2-oxoglutarate -> acetoacetate + 2-oxoglutarate (oxidized at 33% the rate of 4-hydroxybutyrate) [Kaufman 1988]; L-3-hydroxybutyrate + succinic semialdehyde -> acetoacetate + 4-hydroxybutyrate (oxo-acids that can act as hydrogen acceptors are 2-oxoadipate, 24% as effective as 2-oxoglutarate and oxaloacetate, 19% as effective as 2-oxoglutarate, D-3-hydroxybutyrate, DL-2-hydroxybutyrate, D/L-malate, D/L-lactate, acetoacetate, 3-oxobutyrate, 3-oxoadipate do not act as hydrogen acceptors, poor acceptors are pyruvate and 2-oxobutyrate) [Kaufman 1988]; L-3-hydroxybutyrate + succinic semialdehyde -> acetoacetate + 4-hydroxybutyrate (62.5% of activity with D-2-hydroxyglutarate) [Kaufman 1988]; 4-hydroxybutyrate + 2-oxoglutarate <=> succinic semialdehyde + D-2-hydroxyglutarate (stereospecific reaction, no activity with L-2-hydroxyglutarate) [Kardon 2006]; D-2-hydroxybutyrate + 2-oxoglutarate <=> ? [Kardon 2006]
Cofactors in Rattus norvegicus: reaction does not depend on NAD+ or NADP+ [Kaufman 1988]; enzymatic activity is unaffected by NAD+ or NADP+ up to 1 mM [Kardon 2006]; no requirement for NAD+ or NADP+ [Kardon 2006]
Metals and ions in Rattus norvegicus: bi or trivalent, no stimulation with 0.01-0.05 mM Fe2+, Fe3+, Co2+, Ni2+, Mn2+, Zn2+, Mg2+ or Ca2+ [Kardon 2006]; not affected by 0.5 mM Fe2+, Fe3+, Co2+, Ni2+, Mn2+, and Zn2+, or 1 mM Mg2+ and Ca2+ [Kardon 2006]
Activators (+) in Rattus norvegicus: no effect by EDTA and EGTA [Kardon 2006]
Inhibitors (-) in Rattus norvegicus: not inhibited by anaerobiosis [Kaufman 1988]; 1,10-phenanthroline (IC50: 0.75 mM) [Kardon 2006]; cyanide (IC50: 0.075 mM) [Kardon 2006]; no effect by EDTA and EGTA; no inhibition with EDTA, EGTA [Kardon 2006]
Ki in Rattus norvegicus: 0.075 mM for cyanide (30°C, pH 7.1) [Kardon 2006]; 0.75 mM for 1,10-phenanthroline (30°C, pH 7.1) [Kardon 2006]
IC50 in Rattus norvegicus: 0.075 mM for cyanide (IC50: 0.075 mM) [Kardon 2006]; 0.75 mM for 1,10-phenanthroline (IC50: 0.75 mM) [Kardon 2006]
KM in Rattus norvegicus: 0.0046 mM for Succinic semialdehyde [Kaufman 1991, Kaufman 1988]; 0.018 mM for 2-oxoglutarate [Kaufman 1991, Kaufman 1988]; 0.3 mM for 4-hydroxybutyrate [Kaufman 1991, Kaufman 1988]; 0.42 mM for D-2-hydroxyglutarate [Kaufman 1991, Kaufman 1988]; 3 mM for L-3-hydroxybutyrate [Kaufman 1991, Kaufman 1988]; no activity with L-isomer of 2-hydroxybutyrate, Km for succinate semialdehyde is below 0.01 mM, 30°C, pH 7.1 [Kardon 2006]; 0.01 mM for Succinic semialdehyde (below, pH 7.1, 30°C) [Kardon 2006]; 0.06 mM for 4-hydroxybutyrate (pH 7.1, 30°C) [Kardon 2006]; 0.06 mM for 4-hydroxybutyrate (+/- 0.006 mM, 30°C, pH 7.1) [Kardon 2006]; 0.085 mM for 2-oxoglutarate (pH 7.1, 30°C) [Kardon 2006]; 0.085 mM for 2-oxoglutarate (+/-0.007 mM, 30°C, pH 7.1) [Kardon 2006]; 4.5 mM for D-2-hydroxyglutarate (pH 7.1, 30°C) [Kardon 2006]; 4.5 mM for D-2-hydroxybutyrate (no activity with L-isomer, 30°C, pH 7.1) [Kardon 2006]
Specific activity in Rattus norvegicus: 0.0166 micromol/min*g brain tissue [Kaufman 1991]; 0.172 micromol/min*g kidney tissue [Kaufman 1991]; 0.0513 µmol/min/mg [Kaufman 1988]
Localisation in Rattus norvegicus: mitochondrion [Kaufman 1988, Kardon 2006]
Source tissue in Rattus norvegicus: brain [Kaufman 1988]; kidney [Kaufman 1988, Kardon 2006]; liver [Kaufman 1988, Kardon 2006]; brain (low enzyme activity) [Kardon 2006]; heart (low enzyme activity) [Kardon 2006]; heart (highest activity in liver and kidney and an intermediate activity in heart) [Kardon 2006]; kidney (highest activity in liver and kidney and an intermediate activity in heart) [Kardon 2006]; liver (highest activity in liver and kidney and an intermediate activity in heart) [Kardon 2006]; lung (very low enzyme activity) [Kardon 2006]; tissue distribution, overview [Kardon 2006]; no activity in brain and skeletal muscle [Kardon 2006]; skeletal muscle (low enzyme activity) [Kardon 2006]
Subunits in Rattus norvegicus: monomer (1 * 50000, about, SDS-PAGE) [Kardon 2006]
Molecular weight in Rattus norvegicus: 45000-55000 Da (gel filtration) [Kardon 2006]; 45000-50000 Da [Kardon 2006]; 50000 Da (1 * 50000, about, SDS-PAGE) [Kardon 2006]
pH optimum in Rattus norvegicus: 7 [Kaufman 1988]; 7.1 [Kardon 2006]; 7.1 (assay at) [Kardon 2006]
Temperature optimum in Rattus norvegicus: 37 °C (assay at) [Kaufman 1988]; 30 °C (assay at) [Kardon 2006]
Stability in Rattus norvegicus: NAD+ stabilizes during ammonium sulfate precipitation [Kaufman 1988]
Purification in Rattus norvegicus: partial [Kaufman 1988]; 1300fold, partial from liver [Kardon 2006]; native enzyme from liver 1300fold by precipitation using PEG 6000, anion exchange and hydrophobic interaction chromatography, and gel filtration [Kardon 2006]
Names used in Rattus norvegicus: HOT [Kardon 2006]; transhydrogenase, hydroxy acid-oxo acid [Kardon 2006]

Protein in Homo sapiens: studied in [Kardon 2006, Struys 2005]; ADHFE1 (Q8IWW8) [Lyon 2009, Chen 2021]
Natural substrates and products in Homo sapiens: 4-hydroxybutyrate + 2-oxoglutarate -> D-2-hydroxyglutarate + succinate semialdehyde [Kardon 2006]; 3-hydroxybutyrate + 2-oxoglutarate <=> succinic semialdehyde + D-2-hydroxyglutarate [Struys 2005]; D-2-hydroxyglutaric aciduria is not associated to the enzyme activity [Struys 2005]
Substrates and products in Homo sapiens: 3-hydroxybutyrate + 2-oxoglutarate <=> succinic semialdehyde + D-2-hydroxyglutarate (radiolabeled substrate 3-hydroxybutyrate, stereospecific reaction; product: radiolabeled product D-2-hydroxyglutarate) [Struys 2005]; 4-hydroxybutanoic acid + 2-oxoglutarate -> succinic semialdehyde + D-2-hydroxyglutarate [Lyon 2009]
Cofactors in Homo sapiens: enzymatic activity is unaffected by NAD+ or NADP+ up to 1 mM [Kardon 2006]; no cofactor required [Struys 2005]; NAD(P)+ (2-oxoglutarate serves as an intermediate acceptor to generate NAD(P)H) [Lyon 2009]
KM in Homo sapiens: 0.067 mM for 4-hydroxybutyrate (+/-0.012 mM, in overepressed HEK cells, in presence of 0.5 mM 2-oxoglutarate) [Kardon 2006]; 0.077 mM for 2-oxoglutarate (+/-0.009 mM, in overexpressed HEK cells, in presence of 0.1 mM 4-hydroxybutyrate) [Kardon 2006]
Specific activity in Homo sapiens: assay method optimization, overview [Struys 2005]
Function in Homo sapiens: malfunction (dysregulated ADHFE1 may participate in cancer progression by regulation of metabolic process, DNA replication, and cell cycle) [Chen 2021]
Expression in Homo sapiens: down-regulated (ADHFE1 expression is regulated by DNA methylation. ADHFE1 is frequently downregulated and hypermethylated in various cancer cell lines and tissue samples. High expression of ADHFE1 is positively associated with favorable patient prognosis in breast, colon, and gastric cancers) [Chen 2021]
Source tissue in Homo sapiens: HEK-293 cell (mouse homologue expressed in) [Kardon 2006]; fibroblast (of healthy subjects and patients with D-2-hydroxyglutaric aciduria) [Struys 2005]; liver [Struys 2005]; SH-SY5Y cell [Lyon 2009]; NCI cell [Chen 2021]
pH optimum in Homo sapiens: 7.5 (assay at) [Struys 2005]
Temperature optimum in Homo sapiens: 37 °C (assay at) [Struys 2005]
Application in Homo sapiens: diagnostics (AHDFE1 mRNA expression and DNA methylation can potentially be used as diagnostic markers in cancer and might be of great value in predicting the survival of patients with cancer. High expression of ADHFE1 is positively associated with favorable patient prognosis in breast, colon, and gastric cancers) [Chen 2021]
Names used in Homo sapiens: HOT [Kardon 2006, Struys 2005]; transhydrogenase, hydroxy acid-oxo acid [Kardon 2006]; hydroxyacid-oxoacid transhydrogenase [Lyon 2009]; iron-dependent alcohol dehydrogenase ADHFe1 [Lyon 2009]; ADHFE1 [Chen 2021]; alcohol dehydrogenase iron containing 1 [Chen 2021]

Protein in Mus musculus: studied in [Kardon 2006]
Natural substrates and products in Mus musculus: 4-hydroxybutyrate + 2-oxoglutarate -> succinic semialdehyde + D-2-hydroxyglutarate (recombinant enzyme in HEK-293 cells) [Kardon 2006]
Substrates and products in Mus musculus: 4-hydroxybutyrate + 2-oxoglutarate -> succinic semialdehyde + D-2-hydroxyglutarate [Kardon 2006]
KM in Mus musculus: 0.067 mM for 4-hydroxybutyrate (pH 7.1, 30°C, recombinant enzyme) [Kardon 2006]; 0.077 mM for 2-oxoglutarate (pH 7.1, 30°C, recombinant enzyme) [Kardon 2006]
Specific activity in Mus musculus: 0.0013 µmol/min/mg (recombinant soluble enzyme in HEK-293 cells) [Kardon 2006]
pH optimum in Mus musculus: 7.1 (assay at) [Kardon 2006]
Temperature optimum in Mus musculus: 30 °C (assay at) [Kardon 2006]
Cloning in Mus musculus: DNA and amino acid sequence determination and analysis, expression in HEK-293 cells as soluble protein [Kardon 2006]
Names used in Mus musculus: HOT [Kardon 2006]

Protein in Bemisia tabaci: S5YSM1 [Yang 2017]
Function in Bemisia tabaci: malfunction (knockdown of the hydroxyacid-oxoacid transhydrogenase gene decreases thiamethoxam resistance in adults of Bemisia tabaci) [Yang 2017]
Source tissue in Bemisia tabaci: adult [Yang 2017]
Subunits in Bemisia tabaci: x * 51816, from cDNA sequence [Yang 2017]
Molecular weight in Bemisia tabaci: 51816 Da [Yang 2017]
pI in Bemisia tabaci: 7 (deduced from cDNA sequence) [Yang 2017]
Names used in Bemisia tabaci: HOT [Yang 2017]

Protein in Rattus norvegicus Sprague-Dawley: Sprague-Dawley strain [Kaufman 1988]
Substrates and products in Rattus norvegicus Sprague-Dawley: 4-hydroxybutyrate + 2-oxoglutarate <=> succinic semialdehyde + 2-hydroxyglutarate (hydrogen attached to hydroxyl-bearing C of 4-hydroxybutyrate is transferred to ketone-bearing C of 2-oxoglutarate, oxoacid not NAD+ or NADP+ acts as hydrogen acceptor) [Kaufman 1988]; D-2-hydroxyglutarate + succinic semialdehyde -> 2-oxoglutarate + 4-hydroxybutyrate [Kaufman 1988]; L-3-hydroxybutyrate + 2-oxoglutarate -> acetoacetate + 2-oxoglutarate (oxidized at 33% the rate of 4-hydroxybutyrate) [Kaufman 1988]; L-3-hydroxybutyrate + succinic semialdehyde -> acetoacetate + 4-hydroxybutyrate (oxo-acids that can act as hydrogen acceptors are 2-oxoadipate, 24% as effective as 2-oxoglutarate and oxaloacetate, 19% as effective as 2-oxoglutarate, D-3-hydroxybutyrate, DL-2-hydroxybutyrate, D/L-malate, D/L-lactate, acetoacetate, 3-oxobutyrate, 3-oxoadipate do not act as hydrogen acceptors, poor acceptors are pyruvate and 2-oxobutyrate) [Kaufman 1988]; L-3-hydroxybutyrate + succinic semialdehyde -> acetoacetate + 4-hydroxybutyrate (62.5% of activity with D-2-hydroxyglutarate) [Kaufman 1988]

Protein in Acytostelium subglobosum / Heterostelium pallidum: studied in [Gaona-Lopez 2016]
Natural substrates and products in Acytostelium subglobosum / Heterostelium pallidum: (S)-3-hydroxybutanoate + 2-oxoglutarate -> acetoacetate + (R)-2-hydroxyglutarate [Gaona-Lopez 2016]
Names used in Acytostelium subglobosum / Heterostelium pallidum: HOT [Gaona-Lopez 2016]

Protein in Aphanomyces astaci: W4G0G7 [Gaona-Lopez 2016]
Natural substrates and products in Aphanomyces astaci: (S)-3-hydroxybutanoate + 2-oxoglutarate -> acetoacetate + (R)-2-hydroxyglutarate [Gaona-Lopez 2016]
Names used in Aphanomyces astaci: HOT [Gaona-Lopez 2016]

Protein in Aphanomyces invadans: A0A024TMA3 [Gaona-Lopez 2016]
Natural substrates and products in Aphanomyces invadans: (S)-3-hydroxybutanoate + 2-oxoglutarate -> acetoacetate + (R)-2-hydroxyglutarate [Gaona-Lopez 2016]
Names used in Aphanomyces invadans: HOT [Gaona-Lopez 2016]

Protein in Dictyostelium purpureum: DICPUDRAFT_51782 (F1A5G4) [Gaona-Lopez 2016]
Natural substrates and products in Dictyostelium purpureum: (S)-3-hydroxybutanoate + 2-oxoglutarate -> acetoacetate + (R)-2-hydroxyglutarate [Gaona-Lopez 2016]
Names used in Dictyostelium purpureum: HOT [Gaona-Lopez 2016]

Protein in Saprolegnia diclina: SDRG_10638 (T0Q1Z2) [Gaona-Lopez 2016]
Natural substrates and products in Saprolegnia diclina: (S)-3-hydroxybutanoate + 2-oxoglutarate -> acetoacetate + (R)-2-hydroxyglutarate [Gaona-Lopez 2016]
Names used in Saprolegnia diclina: HOT [Gaona-Lopez 2016]

Protein in Saprolegnia parasitica: SPRG_14119 (A0A067BRK4) [Gaona-Lopez 2016]
Natural substrates and products in Saprolegnia parasitica: (S)-3-hydroxybutanoate + 2-oxoglutarate -> acetoacetate + (R)-2-hydroxyglutarate [Gaona-Lopez 2016]
Names used in Saprolegnia parasitica: HOT [Gaona-Lopez 2016]

Protein in Thecamonas trahens: AMSG_07993 (A0A0L0DHP5) [Gaona-Lopez 2016]
Natural substrates and products in Thecamonas trahens: (S)-3-hydroxybutanoate + 2-oxoglutarate -> acetoacetate + (R)-2-hydroxyglutarate [Gaona-Lopez 2016]
Names used in Thecamonas trahens: HOT [Gaona-Lopez 2016]

Protein in Acanthamoeba castellanii: ACA1_385440 (L8HAM2) [Gaona-Lopez 2016]
Names used in Acanthamoeba castellanii: HOT [Gaona-Lopez 2016]

Protein in Acytostelium subglobosum LB1: studied in [Gaona-Lopez 2016]
Natural substrates and products in Acytostelium subglobosum LB1: (S)-3-hydroxybutanoate + 2-oxoglutarate -> acetoacetate + (R)-2-hydroxyglutarate [Gaona-Lopez 2016]

Protein in Aphanomyces astaci APO3: W4G0G7 [Gaona-Lopez 2016]
Natural substrates and products in Aphanomyces astaci APO3: (S)-3-hydroxybutanoate + 2-oxoglutarate -> acetoacetate + (R)-2-hydroxyglutarate [Gaona-Lopez 2016]

Protein in Aphanomyces invadans NJM9701: A0A024TMA3 [Gaona-Lopez 2016]
Natural substrates and products in Aphanomyces invadans NJM9701: (S)-3-hydroxybutanoate + 2-oxoglutarate -> acetoacetate + (R)-2-hydroxyglutarate [Gaona-Lopez 2016]

Protein in Capsaspora owczarzaki / Dictyostelium discoideum: studied in [Gaona-Lopez 2016]
Names used in Capsaspora owczarzaki / Dictyostelium discoideum: HOT [Gaona-Lopez 2016]

Protein in Phaeodactylum tricornutum: PHATRDRAFT_19659 (B7FWP2) [Gaona-Lopez 2016]
Names used in Phaeodactylum tricornutum: HOT [Gaona-Lopez 2016]

Protein in Reticulomyxa filosa: RFI_09279 (X6NPJ7) [Gaona-Lopez 2016]
Names used in Reticulomyxa filosa: HOT [Gaona-Lopez 2016]

Protein in Saprolegnia diclina VS20: SDRG_10638 (T0Q1Z2) [Gaona-Lopez 2016]
Natural substrates and products in Saprolegnia diclina VS20: (S)-3-hydroxybutanoate + 2-oxoglutarate -> acetoacetate + (R)-2-hydroxyglutarate [Gaona-Lopez 2016]

Protein in Saprolegnia parasitica CBS223.65: SPRG_14119 (A0A067BRK4) [Gaona-Lopez 2016]
Natural substrates and products in Saprolegnia parasitica CBS223.65: (S)-3-hydroxybutanoate + 2-oxoglutarate -> acetoacetate + (R)-2-hydroxyglutarate [Gaona-Lopez 2016]

Protein in Thalassiosira oceanica: THAOC_08052 (K0T042) [Gaona-Lopez 2016]
Names used in Thalassiosira oceanica: HOT [Gaona-Lopez 2016]

Protein in Thecamonas trahens ATCC 50062: AMSG_07993 (A0A0L0DHP5) [Gaona-Lopez 2016]
Natural substrates and products in Thecamonas trahens ATCC 50062: (S)-3-hydroxybutanoate + 2-oxoglutarate -> acetoacetate + (R)-2-hydroxyglutarate [Gaona-Lopez 2016]

Protein in Tieghemostelium lacteum: adhfe1 (F4PTP3) [Gaona-Lopez 2016]
Names used in Tieghemostelium lacteum: HOT [Gaona-Lopez 2016]

Protein in Acanthamoeba castellanii NEFF: ACA1_385440 (L8HAM2) [Gaona-Lopez 2016]

Protein in Capsaspora owczarzaki ATCC 30864: studied in [Gaona-Lopez 2016]

Protein in Phaeodactylum tricornutum CCAP 1055/1: PHATRDRAFT_19659 (B7FWP2) [Gaona-Lopez 2016]

References:
[Kaufman 1991] Kaufman, E.E.; Nelson, T. An overview of gamma-hydroxybutyrate catabolism: the role of the cytosolic NADP+-dependent oxidoreductase EC 1.1.1.19 and of a mitochondrial hydroxyacid-oxoacid transhydrogenase in the initial, rate-limiting step in this pathway (1991), Neurochem. Res., 16, 965-974.
[Kaufman 1988] Kaufman, E.E.; Nelson, T.; Fales, H.M.; Levin, D.M. Isolation and characterization of a hydroxyacid-oxoacid transhydrogenase from rat kidney mitochondria (1988), J. Biol. Chem., 263, 16872-16879.
[Kardon 2006] Kardon, T.; Noel, G.; Vertommen, D.; Van Schaftingen, E. Identification of the gene encoding hydroxyacid-oxoacid transhydrogenase, an enzyme that metabolizes 4-hydroxybutyrate (2006), FEBS Lett., 580, 2347-2350.
[Struys 2005] Struys, E.A.; Verhoeven, N.M.; Ten Brink, H.J.; Wickenhagen, W.V.; Gibson, K.M.; Jakobs, C. Kinetic characterization of human hydroxyacid-oxoacid transhydrogenase: relevance to D-2-hydroxyglutaric and gamma-hydroxybutyric acidurias (2005), J. Inherit. Metab. Dis., 28, 921-930.
[Lyon 2009] Lyon, R.C.; Johnston, S.M.; Panopoulos, A.; Alzeer, S.; McGarvie, G.; Ellis, E.M. Enzymes involved in the metabolism of gamma-hydroxybutyrate in SH-SY5Y cells: identification of an iron-dependent alcohol dehydrogenase ADHFe1 (2009), Chem. Biol. Interact., 178, 283-287.
[Gaona-Lopez 2016] Gaona-Lopez, C.; Julian-Sanchez, A.; Riveros-Rosas, H. Diversity and evolutionary analysis of iron-containing (type-III) alcohol dehydrogenases in eukaryotes (2016), PLoS ONE, 11, e0166851.
[Yang 2017] Yang, X.; Xie, W.; Li, R.M.; Zhou, X.M.; Wang, S.L.; Wu, Q.J.; Yang, N.N.; Xia, J.X.; Yang, Z.Z.; Guo, L.T.; Liu, Y.T.; Zhang, Y.J. RNA interference-mediated knockdown of the hydroxyacid-oxoacid transhydrogenase gene decreases thiamethoxam resistance in adults of the whitefly Bemisia tabaci (2017), Sci. Rep., 7, 41201.
[Chen 2021] Chen, Q.; Wu, Q.; Peng, Y. ADHFE1 is a correlative factor of patient survival in cancer (2021), Open Life Sci., 16, 571-582 .